Ankrd42 (MGI:MGI:1921095)
Organism: Mus musculus
Type: Gene Ontology causal activity model

Annotated activities:
- Ankrd42 has NF-kappaB binding; input Nfkb1 [PMID 20547855]
- Ankrd42 acts causally upstream of or within positive regulation of cytokine production involved in inflammatory response [PMID 20547855]
- Ankrd42 acts causally upstream of or within obsolete positive regulation of NF-kappaB transcription factor activity [PMID 20547855]
- Ankrd42 acts causally upstream of or within positive regulation of canonical NF-kappaB signal transduction [PMID 20547855]
Other statements:
- Ankrd42 (located in nucleus) [PMID 20547855]